Pathway figure: Hypoxic activation of apoptosis pathways
Paper: Molecular responses to hypoxia in tumor cells. Manfred Kunz, et al. Mol Cancer. 2003;2:23-23. PMC155638, Figure 3
Candidate Homo sapiens genes, from OCR of the figure and alias matching: PTEN, BAD, APAF1

Caption: Hypoxic activation of apoptosis pathways. Hypoxia activates intracellular signalling pathways involved in apoptosis and cell survival. One pathway of particular importance is hypoxia-induced mitochondrial membrane permability, leading to subsequent release of cytochrome C into the cytoplasm. Cytochrome C initiates the apoptosis cascade via activation of the apoptosis kinase Apaf-1, which in turn activates the caspase 9 apoptosis pathway. Hypoxia also activates JNK/SAPK signalling pathways which leads to apoptosis induction by an as yet unknown mechanism. The protein kinase Akt plays a central role in cell survival via induction of anti-apoptotic mechanisms, involving the anti-apoptotic function of Bcl-xL. Akt is also involved in hypoxia-induced HIF-dependent VEGF expression, a signalling cascade that can be inhibited by the tumor suppressor PTEN. PTEN exerts its negative regulatory effects via inhibition of phosphatidylinositol (3,4) and phosphatidylinositol (3,4,5) phosphorylation. Late-stage tumors often display mutated PTEN or show a complete loss of PTEN expression, which leads to a de-repression of the survival phosphatidylinositol (PtdIns) 3-kinase-Akt signalling pathway. PDK, PtdIns (3,4,5)P3-dependent kinase.
